# Bleomycin B2
KEGG compound C01895

[Properties]
- Formula: C55H84N20O21S2
- Exact mass: 1424.5561
- Mol weight: 1425.51
- Sequence: 0 Ser  1 Asn  2 Asn  3 His  4 Ala  5 Man  6 Thr  7 beta-Ala 8 Cys  9 Cys
- Type: PKNRP
- Organism: Streptomyces verticillus
- Gene: 0-1 blmVI [UP:Q9FB23]; 1 blmV [UP:Q9FB22]; 2-3 blmX [UP:Q9FB27]; 4 blmIX [UP:Q9FB26]; 5 blmVIII [UP:Q9FB25]; 6 blmVII [UP:Q9FB24]; 7-8 blmIV [UP:Q9FB18]; 9 blmIII [UP:Q9FB17]

[Pathways]
- Nonribosomal peptide structures (map01054)

[Classification]
- Compounds with biological roles > Antibiotics > Polyketides and nonribosomal peptides > Non-ribosomal peptides
- Lipids > PK  Polyketides > PK14 Non-ribosomal peptide/polyketide hybrids

[Comment]
- Component of Bleomycin B

[Cross-references]
- CAS: 9060-10-0
- PubChem: 5008
- ChEBI: 28641
- LIPIDMAPS: LMPK14000002
- KNApSAcK: C00018853
- PDB-CCD: BLB[PDBj]
- J-GLOBAL: J25.637D
